D-5-isobutylhydantoin = L-5-isobutylhydantoin
Rhea reaction RHEA:84231

Left side:
- D-5-isobutylhydantoin: CHEBI:233609; formula C7H12N2O2, charge 0; SMILES CC(C)C[C@H]1NC(=O)NC1=O
Right side:
- L-5-isobutylhydantoin: CHEBI:233610; formula C7H12N2O2, charge 0; SMILES CC(C)C[C@@H]1NC(=O)NC1=O
Reaction SMILES (left to right): CC(C)C[C@H]1NC(=O)NC1=O>>CC(C)C[C@@H]1NC(=O)NC1=O
Status: approved, chemically balanced.
Gene Ontology function: GO:0036348 hydantoin racemase activity
Specific form of: a D-5-monosubstituted hydantoin = a L-5-monosubstituted hydantoin (RHEA:46624)

Enzymes curated in Swiss-Prot (2 proteins, 2 organisms):
- Pseudomonas sp. (strain NS671): hyuE, Hydantoin racemase (Q00924; experimental; PMID:1339422, PMID:1459947)
- Rhizobium meliloti (Ensifer meliloti) (Sinorhizobium meliloti): hyuA, Hydantoin racemase (Q6TMG4; experimental; PMID:14711700)

Literature: PMID:1339422
